MNXR131063: yapsin 1

Reaction: Unknown + Leu-enkephalin-Arg-Arg = Dynorphin B (1-13) + H2O
Not balanced or not checked.
Compounds:
- Unknown (MNXM1104963; sabiorkM:7)
- Leu-enkephalin-Arg-Arg (MNXM168210; sabiorkM:27349)
- Dynorphin B (1-13) (MNXM164753; sabiorkM:27350)
- H2O (WATER; mnx:WATER), H2O, charge 0, SMILES [H]O[H]
EC numbers: 3.4.23.41 (yapsin 1)

The same reaction in each source database:
- SABIO-RK 12084: H2O + Dynorphin B (1-13) = Unknown + Leu-enkephalin-Arg-Arg
